# TP0472993
Type: synthetic organic

Targets:
CYP4A11 [CYP4A11] (inhibitor, inhibition; pIC50 6.8; human; PMID 36318660)
CYP4F2 [CYP4F2] (inhibitor, inhibition; pIC50 7.4; human; PMID 36318660)